Glycine regulon
Clostridium sp. OhILAs, RegPrecise 3

Biological process: Glycine metabolism
Effector: Glycine
Regulator family: RF00504
Regulog: Glycine - Clostridiaceae
Regulator type: RNA regulatory element
Size: 12 genes in 2 operons
Method: comparative genomics reconstruction; positions are relative to the first gene's start codon

Regulated operons:
- gcvT-gcvH-gcvP1-gcvP2. Element: TGAAAATAACGAGAG... at -468 (score 49.4); GATGAATCTCTGGAG... at -370 (score 57.9). Genes: gcvT (Clos_0065): Aminomethyltransferase (glycine cleavage system T protein) (EC 2.1.2.10); gcvH (Clos_0066): Glycine cleavage system H protein; gcvP1 (Clos_0067): Glycine dehydrogenase [decarboxylating] (glycine cleavage system P1 protein) (EC 1.4.4.2); gcvP2 (Clos_0068): Glycine dehydrogenase [decarboxylating] (glycine cleavage system P2 protein) (EC 1.4.4.2).
- grdX-trxB-trxA-grdE-grdA-grdB-grdC-grdD. Element: AGAAGAGTGCGGGAG... at -298 (score 52.6); GACGGTACTCTGAAA... at -194 (score 40.5). Genes: grdX (Clos_0953): putative glycine reductase complex component; trxB (Clos_0954): Thioredoxin reductase (EC 1.8.1.9); trxA (Clos_0955): Thioredoxin; grdE (Clos_0956): Glycine reductase component B (EC 1.21.4.2); grdA (Clos_0957): Glycine reductase complex protein A; grdB (Clos_0958): Glycine reductase complex component B gamma subunit; grdC (Clos_0959): Glycine reductase component C chain 1; grdD (Clos_0960): Glycine reductase component C chain 2.
